Rex regulon
Rhodococcus sp. RHA1, RegPrecise 3

Biological process: Energy metabolism
Effector: NADH
Regulator family: Rex
Regulator locus tag: RHA1_ro02054
Regulog: Rex - Actinomycetales
Regulator type: Transcription factor
Regulation mode: repressor
Size: 30 genes in 8 operons
Method: comparative genomics reconstruction; positions are relative to the first gene's start codon

Regulated operons:
Operon whiB
  Site: TCGTGAAAGCATTCACAA at -103 (score 6.1)
  whiB (RHA1_ro06345): WhiB-family transcriptional regulator involved in differentiation and sporulation
Operon fadD
  Site: ATGTGATCGAATGCACAT at -48 (score 4.8)
  fadD (RHA1_ro06034): Long-chain-fatty-acid--CoA ligase (EC 6.2.1.3)
Operon coxM-coxS-coxL-coxF-coxD-coxG-coxE
  Site: TTGTGAGGTAGGTCACAA at -17 (score 4.7)
  coxM (RHA1_ro05230): Carbon monoxide dehydrogenase medium chain (EC 1.2.99.2)
  coxS (RHA1_ro05231): Carbon monoxide dehydrogenase small chain (EC 1.2.99.2)
  coxL (RHA1_ro05232): Carbon monoxide dehydrogenase form I, large chain( EC:1.2.99.2 )
  coxF (RHA1_ro05233): Carbon monoxide dehydrogenase F protein
  coxD (RHA1_ro05234): Carbon monoxide dehydrogenase D protein
  coxG (RHA1_ro05235): Carbon monoxide dehydrogenase G protein
  coxE (RHA1_ro05236): Carbon monoxide dehydrogenase E protein
Operon COG1960
  Site: TTGTGGACCTCTTCACTA at -172 (score 4.6)
  COG1960 (RHA1_ro11313): Acyl-CoA dehydrogenase protein, COG1960
Operon dhaS-adhB
  Site: TTGTGACAGCCATCACAA at -40 (score 5.1)
  dhaS (RHA1_ro02831): Acetaldehyde dehydrogenase (EC 1.2.1.10)
  adhB (RHA1_ro02832): Alcohol dehydrogenase (EC 1.1.1.1), Zn-dependent
Operon pntAa-pntAb-pntB
  Site: CTGTGACCGGGTTCACAA at -215 (score 5.1)
  pntAa (RHA1_ro01583): NAD(P) transhydrogenase alpha subunit (EC 1.6.1.2)
  pntAb (RHA1_ro01582): NAD(P) transhydrogenase alpha subunit (EC 1.6.1.2)
  pntB (RHA1_ro01581): NAD(P) transhydrogenase subunit beta (EC 1.6.1.2)
Operon nuoA-nuoB-nuoCD-nuoCD-nuoE-nuoF-nuoG-nuoH-nuoI-nuoJ-nuoK-nuoL-nuoM-nuoN
  Site: CTGTGGCATAACTCACAA at -88 (score 4.1)
  nuoA (RHA1_ro05909): NADH ubiquinone oxidoreductase chain A (EC 1.6.5.3)
  nuoB (RHA1_ro05910): NADH-ubiquinone oxidoreductase chain B (EC 1.6.5.3)
  nuoCD (RHA1_ro05911): NADH-ubiquinone oxidoreductase chain C, chainD (EC 1.6.5.3)
  nuoCD (RHA1_ro05912): NADH-ubiquinone oxidoreductase chain C, chainD (EC 1.6.5.3)
  nuoE (RHA1_ro05913): NADH-ubiquinone oxidoreductase chain E (EC 1.6.5.3)
  nuoF (RHA1_ro05914): NADH-ubiquinone oxidoreductase chain F (EC 1.6.5.3)
  nuoG (RHA1_ro05915): NADH-ubiquinone oxidoreductase chain G (EC 1.6.5.3)
  nuoH (RHA1_ro05916): NADH-ubiquinone oxidoreductase chain H (EC 1.6.5.3)
  nuoI (RHA1_ro05917): NADH-quinone oxidoreductase, chain I
  nuoJ (RHA1_ro05918): NADH-ubiquinone oxidoreductase chain J (EC 1.6.5.3)
  nuoK (RHA1_ro05919): NADH-ubiquinone oxidoreductase chain K (EC 1.6.5.3)
  nuoL (RHA1_ro05920): NADH-ubiquinone oxidoreductase chain L (EC 1.6.5.3)
  nuoM (RHA1_ro05921): NADH-ubiquinone oxidoreductase chain M (EC 1.6.5.3)
  nuoN (RHA1_ro05922): NADH-ubiquinone oxidoreductase chain N (EC 1.6.5.3)
Operon choD
  Site: TTGTGGCAGCTGTCACAA at -71 (score 4.7)
  choD (RHA1_ro06201): Cholesterol oxidase (EC 1.1.3.6)
